# Chrysanthetriol
KEGG compound C17610

Properties:
  Formula: C15H26O3
  Exact mass: 254.1882
  Mol weight: 254.3651

Cross-references:
  PubChem: 96023955
  ChEBI: 81216
